Organism: Zymomonas mobilis subsp. mobilis (strain ATCC 31821 / ZM4 / CP4)

Member: Sucrose-6-phosphate hydrolase, gene sacA (ZMO0942), UniProt P0DJA7, EC 3.2.1.26
  Hydrolysis of terminal non-reducing beta-D-fructofuranoside residues in beta-D-fructofuranosides.
  Location: Cytoplasm

Pathway: sucrose metabolism (glycan biosynthesis) in Zymomonas mobilis subsp. mobilis (strain ATCC 31821 / ZM4 / CP4).
